Organism: Bacillus cereus (strain ATCC 10987 / NRS 248)

Member: Coproheme decarboxylase, gene chdC (BCE_5517), UniProt Q72X61, EC 1.3.98.5
  Fe-coproporphyrin III + 2 H2O2 + 2 H(+) => heme b + 2 CO2 + 4 H2O [RHEA:56516]
  Fe-coproporphyrin III + H2O2 + H(+) => harderoheme III + CO2 + 2 H2O [RHEA:57940]
  harderoheme III + H2O2 + H(+) => heme b + CO2 + 2 H2O [RHEA:57944]
  Cofactors: Fe-coproporphyrin III
  Function: Involved in coproporphyrin-dependent heme b biosynthesis. Catalyzes the decarboxylation of Fe-coproporphyrin III (coproheme) to heme b (protoheme IX), the last step of the pathway. The reaction occurs in a stepwise manner with a three-propionate intermediate.
  Evidence for the pathway: by sequence model
Member: Coproporphyrin III ferrochelatase 1, gene cpfC1 (BCE_1168), UniProt Q73C98, EC 4.99.1.9
  coproporphyrin III + Fe(2+) => Fe-coproporphyrin III + 2 H(+) [RHEA:49572]
  Location: Cytoplasm
  Function: Involved in coproporphyrin-dependent heme b biosynthesis. Catalyzes the insertion of ferrous iron into coproporphyrin III to form Fe-coproporphyrin III.
  Evidence for the pathway: by sequence model
Member: Coproporphyrin III ferrochelatase 2, gene cpfC2 (BCE_1260), UniProt Q73C08, EC 4.99.1.9
  coproporphyrin III + Fe(2+) => Fe-coproporphyrin III + 2 H(+) [RHEA:49572]
  Location: Cytoplasm
  Evidence for the pathway: by sequence model

Pathway: protoheme biosynthesis (porphyrin-containing compound metabolism) in Bacillus cereus (strain ATCC 10987 / NRS 248).
